MNXR160054: O-antigen group O:58 polymerase yielding a very long O antigen chain length (100 repeat units)

Reaction: Periplasmic O antigen group O:58 polysaccharide with a very long chain length (100 repeat units) + 99 undecaprenyl diphosphate = 100 Cytoplasmic O antigen group O:58 repeat unit on undecaprenyl diphosphate carrier
Not balanced or not checked.

The same reaction in each source database:
- BiGG OA58PVL (O-antigen group O:58 polymerase yielding a very long O antigen chain length (100 repeat units)): 99 Undecaprenyl diphosphate + Periplasmic O antigen group O:58 polysaccharide with a very long chain length (100 repeat units) = 100 Cytoplasmic O antigen group O:58 repeat unit on undecaprenyl diphosphate carrier
